Left side:
- 7-carboxy-7-carbaguanine [7-carboxylato-7-deazaguanine]: CHEBI:61036; formula C7H5N4O3, charge -1; SMILES Nc1nc2[nH]cc(C(=O)[O-])c2c(=O)[nH]1
- ATP [ATP(4−)]: CHEBI:30616; formula C10H12N5O13P3, charge -4; SMILES Nc1ncnc2c1ncn2[C@@H]1O[C@H](COP(=O)([O-])OP(=O)([O-])OP(=O)([O-])[O-])[C@@H](O)[C@H]1O
- H(+) [hydron]: CHEBI:15378; formula H, charge 1; SMILES [H+]
Right side:
- 7-carboxyadenylyl-7-carbaguanine [7-carboxyadenylyl-7-carbaguanine(1−)]: CHEBI:234255; formula C17H17N9O9P, charge -1; SMILES Nc1nc2[nH]cc(C(=O)OP(=O)([O-])OC[C@H]3O[C@@H](n4cnc5c(N)ncnc54)[C@H](O)[C@@H]3O)c2c(=O)[nH]1
- diphosphate [diphosphate(3−)]: CHEBI:33019; formula HO7P2, charge -3; SMILES O=P([O-])([O-])OP(=O)([O-])O
Reaction SMILES (left to right): N/C1=N/C2=C(C(=O)N1)C(C(=O)[O-])=CN2.NC1=NC=NC2=C1N=CN2[C@@H]1O[C@H](COP(=O)([O-])OP(=O)([O-])OP(=O)([O-])[O-])[C@@H](O)[C@H]1O.[H+]>>NC1=NC=NC2=C1/N=C\N2[C@@H]1O[C@H](COP(=O)([O-])OC(=O)C2=CNC3=C2C(=O)N/C(N)=N\3)[C@@H](O)[C@H]1O.O=P([O-])([O-])OP(=O)([O-])O
Status: approved, chemically balanced.

- Pseudomonas putida (Arthrobacter siderocapsulatus): queC, 7-cyano-7-deazaguanine synthase (Q9WWW8; physiological direction left-to-right; by sequence model)
- Pseudomonas putida (strain ATCC 47054 / DSM 6125 / CFBP 8728 / NCIMB 11950 / KT2440): queC, 7-cyano-7-deazaguanine synthase (Q88NI3; physiological direction left-to-right; by sequence model)
- Pseudomonas putida (strain ATCC 700007 / DSM 6899 / JCM 31910 / BCRC 17059 / LMG 24140 / F1): queC, 7-cyano-7-deazaguanine synthase (A5VZV6; physiological direction left-to-right; by sequence model)
- Pseudomonas putida (strain GB-1): queC, 7-cyano-7-deazaguanine synthase (B0KTI3; physiological direction left-to-right; by sequence model)
- Pseudomonas putida (strain W619): queC, 7-cyano-7-deazaguanine synthase (B1JD61; physiological direction left-to-right; by sequence model)
- Pseudomonas savastanoi pv. phaseolicola (strain 1448A / Race 6) (Pseudomonas syringae pv. phaseolicola (strain 1448A / Race 6)): queC, 7-cyano-7-deazaguanine synthase (Q48FD4; physiological direction left-to-right; by sequence model)
- Pseudomonas syringae pv. syringae (strain B728a): queC, 7-cyano-7-deazaguanine synthase (Q4ZWK2; physiological direction left-to-right; by sequence model)
- Pseudomonas syringae pv. tomato (strain ATCC BAA-871 / DC3000): queC, 7-cyano-7-deazaguanine synthase (Q87Y44; physiological direction left-to-right; by sequence model)
- Psychrobacter arcticus (strain DSM 17307 / VKM B-2377 / 273-4): queC, 7-cyano-7-deazaguanine synthase (Q4FTN4; physiological direction left-to-right; by sequence model)
- Psychrobacter cryohalolentis (strain ATCC BAA-1226 / DSM 17306 / VKM B-2378 / K5): queC, 7-cyano-7-deazaguanine synthase (Q1QCP3; physiological direction left-to-right; by sequence model)
- Psychrobacter sp. (strain PRwf-1): queC, 7-cyano-7-deazaguanine synthase (A5WGB5; physiological direction left-to-right; by sequence model)
- Psychromonas ingrahamii (strain DSM 17664 / CCUG 51855 / 37): queC, 7-cyano-7-deazaguanine synthase (A1STX3; physiological direction left-to-right; by sequence model)
- Pyrobaculum aerophilum (strain ATCC 51768 / DSM 7523 / JCM 9630 / CIP 104966 / NBRC 100827 / IM2): queC, 7-cyano-7-deazaguanine synthase (Q8ZVX7; physiological direction left-to-right; by sequence model)
- Pyrococcus abyssi (strain GE5 / Orsay): queC, 7-cyano-7-deazaguanine synthase (Q9V2I3; physiological direction left-to-right; by sequence model)
- Pyrococcus furiosus (strain ATCC 43587 / DSM 3638 / JCM 8422 / Vc1): queC, 7-cyano-7-deazaguanine synthase (Q8U4N3; physiological direction left-to-right; by sequence model)
- Pyrococcus horikoshii (strain ATCC 700860 / DSM 12428 / JCM 9974 / NBRC 100139 / OT-3): queC, 7-cyano-7-deazaguanine synthase (O57836; physiological direction left-to-right; by sequence model)
- Ralstonia nicotianae (strain ATCC BAA-1114 / GMI1000) (Ralstonia solanacearum): queC, 7-cyano-7-deazaguanine synthase (Q8Y1F2; physiological direction left-to-right; by sequence model)
- Ralstonia pickettii (strain 12J): queC, 7-cyano-7-deazaguanine synthase (B2U7H6; physiological direction left-to-right; by sequence model)
- Rhizobium etli (strain ATCC 51251 / DSM 11541 / JCM 21823 / NBRC 15573 / CFN 42): queC, 7-cyano-7-deazaguanine synthase (Q2K3X0; physiological direction left-to-right; by sequence model)
- Rhizobium etli (strain CIAT 652): queC, 7-cyano-7-deazaguanine synthase (B3Q0Y0; physiological direction left-to-right; by sequence model)
- Rhizobium johnstonii (strain DSM 114642 / LMG 32736 / 3841) (Rhizobium leguminosarum bv. viciae): queC, 7-cyano-7-deazaguanine synthase (Q1MBE0; physiological direction left-to-right; by sequence model)
- Rhizobium leguminosarum bv. trifolii (strain WSM2304): queC, 7-cyano-7-deazaguanine synthase (B5ZR38; physiological direction left-to-right; by sequence model)
- Rhizobium meliloti (strain 1021) (Ensifer meliloti) (Sinorhizobium meliloti): queC, 7-cyano-7-deazaguanine synthase (Q92UN9; physiological direction left-to-right; by sequence model)
- Rhizobium rhizogenes (strain K84 / ATCC BAA-868) (Agrobacterium radiobacter): queC, 7-cyano-7-deazaguanine synthase (B9JLH9; physiological direction left-to-right; by sequence model)
- Rhizorhabdus wittichii (strain DSM 6014 / CCUG 31198 / JCM 15750 / NBRC 105917 / EY 4224 / RW1) (Sphingomonas wittichii): queC, 7-cyano-7-deazaguanine synthase (A5V652; physiological direction left-to-right; by sequence model)
- Rhodopirellula baltica (strain DSM 10527 / NCIMB 13988 / SH1): queC, 7-cyano-7-deazaguanine synthase (Q7UFU6; physiological direction left-to-right; by sequence model)
- Rhodopseudomonas palustris (strain ATCC BAA-98 / CGA009): queC, 7-cyano-7-deazaguanine synthase (Q6N608; physiological direction left-to-right; by sequence model)
- Rhodopseudomonas palustris (strain BisA53): queC, 7-cyano-7-deazaguanine synthase (Q07ML3; physiological direction left-to-right; by sequence model)
- Rhodopseudomonas palustris (strain BisB18): queC, 7-cyano-7-deazaguanine synthase (Q213Y7; physiological direction left-to-right; by sequence model)
- Rhodopseudomonas palustris (strain BisB5): queC, 7-cyano-7-deazaguanine synthase (Q136L0; physiological direction left-to-right; by sequence model)
- Rhodopseudomonas palustris (strain HaA2): queC2, 7-cyano-7-deazaguanine synthase 2 (Q2IUE0; physiological direction left-to-right; by sequence model); queC1, 7-cyano-7-deazaguanine synthase 1 (Q2IWJ9; physiological direction left-to-right; by sequence model)
- Rhodopseudomonas palustris (strain TIE-1): queC, 7-cyano-7-deazaguanine synthase (B3QKK5; physiological direction left-to-right; by sequence model)
- Rhodospirillum rubrum (strain ATCC 11170 / ATH 1.1.1 / DSM 467 / LMG 4362 / NCIMB 8255 / S1): queC, 7-cyano-7-deazaguanine synthase (Q2RSY8; physiological direction left-to-right; by sequence model)
- Rickettsia africae (strain ESF-5): queC, 7-cyano-7-deazaguanine synthase (C3PLH1; physiological direction left-to-right; by sequence model)
- Rickettsia akari (strain Hartford): queC, 7-cyano-7-deazaguanine synthase (A8GPK3; physiological direction left-to-right; by sequence model)
- Rickettsia bellii (strain OSU 85-389): queC, 7-cyano-7-deazaguanine synthase (A8GVR7; physiological direction left-to-right; by sequence model)
- Rickettsia bellii (strain RML369-C): queC, 7-cyano-7-deazaguanine synthase (Q1RJ87; physiological direction left-to-right; by sequence model)
- Rickettsia canadensis (strain McKiel): queC, 7-cyano-7-deazaguanine synthase (A8EZR4; physiological direction left-to-right; by sequence model)
- Rickettsia conorii (strain ATCC VR-613 / Malish 7): queC, 7-cyano-7-deazaguanine synthase (Q92GQ2; physiological direction left-to-right; by sequence model)
- Rickettsia felis (strain ATCC VR-1525 / URRWXCal2) (Rickettsia azadi): queC, 7-cyano-7-deazaguanine synthase (Q4UMZ0; physiological direction left-to-right; by sequence model)
- Rickettsia massiliae (strain Mtu5): queC, 7-cyano-7-deazaguanine synthase (A8F2I5; physiological direction left-to-right; by sequence model)
- Rickettsia peacockii (strain Rustic): queC, 7-cyano-7-deazaguanine synthase (C4K2L7; physiological direction left-to-right; by sequence model)
- Rickettsia prowazekii (strain Madrid E): queC, 7-cyano-7-deazaguanine synthase (Q9ZCM9; physiological direction left-to-right; by sequence model)
- Rickettsia rickettsii (strain Iowa): queC, 7-cyano-7-deazaguanine synthase (B0BUW5; physiological direction left-to-right; by sequence model)
- Rickettsia rickettsii (strain Sheila Smith): queC, 7-cyano-7-deazaguanine synthase (A8GTC6; physiological direction left-to-right; by sequence model)
- Rickettsia typhi (strain ATCC VR-144 / Wilmington): queC, 7-cyano-7-deazaguanine synthase (Q68W43; physiological direction left-to-right; by sequence model)
- Ruegeria pomeroyi (strain ATCC 700808 / DSM 15171 / DSS-3) (Silicibacter pomeroyi): queC, 7-cyano-7-deazaguanine synthase (Q5LM13; physiological direction left-to-right; by sequence model)
- Ruegeria sp. (strain TM1040) (Silicibacter sp.): queC, 7-cyano-7-deazaguanine synthase (Q1GEY7; physiological direction left-to-right; by sequence model)
- Ruthia magnifica subsp. Calyptogena magnifica: queC, 7-cyano-7-deazaguanine synthase (A1AWK9; physiological direction left-to-right; by sequence model)
- Saccharolobus solfataricus (strain ATCC 35092 / DSM 1617 / JCM 11322 / P2) (Sulfolobus solfataricus): queC, 7-cyano-7-deazaguanine synthase (Q981C9; physiological direction left-to-right; by sequence model)
- Saccharophagus degradans (strain 2-40 / ATCC 43961 / DSM 17024): queC, 7-cyano-7-deazaguanine synthase (Q21HP4; physiological direction left-to-right; by sequence model)
- Salmonella agona (strain SL483): queC, 7-cyano-7-deazaguanine synthase (B5EXJ5; physiological direction left-to-right; by sequence model)
- Salmonella arizonae (strain ATCC BAA-731 / CDC346-86 / RSK2980): queC, 7-cyano-7-deazaguanine synthase (A9MM16; physiological direction left-to-right; by sequence model)
- Salmonella choleraesuis (strain SC-B67): queC, 7-cyano-7-deazaguanine synthase (Q57SA8; physiological direction left-to-right; by sequence model)
- Salmonella dublin (strain CT_02021853): queC, 7-cyano-7-deazaguanine synthase (B5FKW0; physiological direction left-to-right; by sequence model)
- Salmonella enteritidis PT4 (strain P125109): queC, 7-cyano-7-deazaguanine synthase (B5QU45; physiological direction left-to-right; by sequence model)
- Salmonella gallinarum (strain 287/91 / NCTC 13346): queC, 7-cyano-7-deazaguanine synthase (B5R6V6; physiological direction left-to-right; by sequence model)
- Salmonella heidelberg (strain SL476): queC, 7-cyano-7-deazaguanine synthase (B4T9F0; physiological direction left-to-right; by sequence model)
- Salmonella newport (strain SL254): queC, 7-cyano-7-deazaguanine synthase (B4SWU8; physiological direction left-to-right; by sequence model)
- Salmonella paratyphi A (strain AKU_12601): queC, 7-cyano-7-deazaguanine synthase (B5BD76; physiological direction left-to-right; by sequence model)
- Salmonella paratyphi A (strain ATCC 9150 / SARB42): queC, 7-cyano-7-deazaguanine synthase (Q5PFP1; physiological direction left-to-right; by sequence model)
- Salmonella paratyphi B (strain ATCC BAA-1250 / SPB7): queC, 7-cyano-7-deazaguanine synthase (A9MWC2; physiological direction left-to-right; by sequence model)
- Salmonella paratyphi C (strain RKS4594): queC, 7-cyano-7-deazaguanine synthase (C0Q7Y0; physiological direction left-to-right; by sequence model)
- Salmonella schwarzengrund (strain CVM19633): queC, 7-cyano-7-deazaguanine synthase (B4TMD3; physiological direction left-to-right; by sequence model)
- Salmonella typhi: queC, 7-cyano-7-deazaguanine synthase (Q8XEU3; physiological direction left-to-right; by sequence model)
- Salmonella typhimurium (strain LT2 / SGSC1412 / ATCC 700720): queC, 7-cyano-7-deazaguanine synthase (Q7CR22; physiological direction left-to-right; by sequence model)
- Serratia proteamaculans (strain 568): queC, 7-cyano-7-deazaguanine synthase (A8GAR6; physiological direction left-to-right; by sequence model)
- Shewanella amazonensis (strain ATCC BAA-1098 / SB2B): queC, 7-cyano-7-deazaguanine synthase (A1S6M5; physiological direction left-to-right; by sequence model)
- Shewanella baltica (strain OS185): queC, 7-cyano-7-deazaguanine synthase (A6WN68; physiological direction left-to-right; by sequence model)
- Shewanella baltica (strain OS195): queC, 7-cyano-7-deazaguanine synthase (A9L185; physiological direction left-to-right; by sequence model)
- Shewanella baltica (strain OS223): queC, 7-cyano-7-deazaguanine synthase (B8E544; physiological direction left-to-right; by sequence model)
- Shewanella denitrificans (strain OS217 / ATCC BAA-1090 / DSM 15013): queC, 7-cyano-7-deazaguanine synthase (Q12MM8; physiological direction left-to-right; by sequence model)
- Shewanella frigidimarina (strain NCIMB 400): queC, 7-cyano-7-deazaguanine synthase (Q082U2; physiological direction left-to-right; by sequence model)
- Shewanella halifaxensis (strain HAW-EB4): queC, 7-cyano-7-deazaguanine synthase (B0TSC0; physiological direction left-to-right; by sequence model)
- Shewanella loihica (strain ATCC BAA-1088 / PV-4): queC, 7-cyano-7-deazaguanine synthase (A3QEN0; physiological direction left-to-right; by sequence model)
- Shewanella oneidensis (strain ATCC 700550 / JCM 31522 / CIP 106686 / LMG 19005 / NCIMB 14063 / MR-1): queC, 7-cyano-7-deazaguanine synthase (Q8EE85; physiological direction left-to-right; by sequence model)
- Shewanella pealeana (strain ATCC 700345 / ANG-SQ1): queC, 7-cyano-7-deazaguanine synthase (A8H532; physiological direction left-to-right; by sequence model)
- Shewanella piezotolerans (strain WP3 / JCM 13877): queC, 7-cyano-7-deazaguanine synthase (B8CM62; physiological direction left-to-right; by sequence model)
- Shewanella putrefaciens (strain CN-32 / ATCC BAA-453): queC, 7-cyano-7-deazaguanine synthase (A4Y6J4; physiological direction left-to-right; by sequence model)
- Shewanella sediminis (strain HAW-EB3): queC, 7-cyano-7-deazaguanine synthase (A8FUY4; physiological direction left-to-right; by sequence model)
- Shewanella sp. (strain ANA-3): queC, 7-cyano-7-deazaguanine synthase (A0KX75; physiological direction left-to-right; by sequence model)
- Shewanella sp. (strain MR-4): queC, 7-cyano-7-deazaguanine synthase (Q0HII5; physiological direction left-to-right; by sequence model)
- Shewanella sp. (strain MR-7): queC, 7-cyano-7-deazaguanine synthase (Q0HVF0; physiological direction left-to-right; by sequence model)
- Shewanella sp. (strain W3-18-1): queC, 7-cyano-7-deazaguanine synthase (A1RJY8; physiological direction left-to-right; by sequence model)
- Shigella boydii serotype 18 (strain CDC 3083-94 / BS512): queC, 7-cyano-7-deazaguanine synthase (B2U4P9; physiological direction left-to-right; by sequence model)
- Shigella boydii serotype 4 (strain Sb227): queC, 7-cyano-7-deazaguanine synthase (Q325F7; physiological direction left-to-right; by sequence model)
- Shigella dysenteriae serotype 1 (strain Sd197): queC, 7-cyano-7-deazaguanine synthase (Q32JK2; physiological direction left-to-right; by sequence model)
- Shigella flexneri: queC, 7-cyano-7-deazaguanine synthase (Q83M51; physiological direction left-to-right; by sequence model)
- Shigella flexneri serotype 5b (strain 8401): queC, 7-cyano-7-deazaguanine synthase (Q0T7D9; physiological direction left-to-right; by sequence model)
- Shigella sonnei (strain Ss046): queC, 7-cyano-7-deazaguanine synthase (Q3Z4V4; physiological direction left-to-right; by sequence model)
- Shouchella clausii (strain KSM-K16) (Alkalihalobacillus clausii): queC, 7-cyano-7-deazaguanine synthase (Q5WG41; physiological direction left-to-right; by sequence model)
- Sinorhizobium fredii (strain NBRC 101917 / NGR234): queC, 7-cyano-7-deazaguanine synthase (Q6W2G5; physiological direction left-to-right; by sequence model)
- Sodalis glossinidius (strain morsitans): queC, 7-cyano-7-deazaguanine synthase (Q2NV74; physiological direction left-to-right; by sequence model)
- Solidesulfovibrio magneticus (strain ATCC 700980 / DSM 13731 / RS-1) (Desulfovibrio magneticus): queC, 7-cyano-7-deazaguanine synthase (C4XPJ3; physiological direction left-to-right; by sequence model)
- Sphingopyxis alaskensis (strain DSM 13593 / LMG 18877 / RB2256) (Sphingomonas alaskensis): queC2, 7-cyano-7-deazaguanine synthase 2 (Q1GPS4; physiological direction left-to-right; by sequence model); queC1, 7-cyano-7-deazaguanine synthase 1 (Q1GTF3; physiological direction left-to-right; by sequence model)
- Staphylococcus aureus (strain COL): queC, 7-cyano-7-deazaguanine synthase (Q5HHV8; physiological direction left-to-right; by sequence model)
- Staphylococcus aureus (strain JH1): queC, 7-cyano-7-deazaguanine synthase (A6TZJ0; physiological direction left-to-right; by sequence model)
- Staphylococcus aureus (strain JH9): queC, 7-cyano-7-deazaguanine synthase (A5IQR6; physiological direction left-to-right; by sequence model)
- Staphylococcus aureus (strain MRSA252): queC, 7-cyano-7-deazaguanine synthase (Q6GIT0; physiological direction left-to-right; by sequence model)
- Staphylococcus aureus (strain MSSA476): queC, 7-cyano-7-deazaguanine synthase (Q6GBB8; physiological direction left-to-right; by sequence model)
- Staphylococcus aureus (strain MW2): queC, 7-cyano-7-deazaguanine synthase (Q7A1I5; physiological direction left-to-right; by sequence model)
- Staphylococcus aureus (strain Mu3 / ATCC 700698): queC, 7-cyano-7-deazaguanine synthase (A7WZJ4; physiological direction left-to-right; by sequence model)
- Staphylococcus aureus (strain Mu50 / ATCC 700699): queC, 7-cyano-7-deazaguanine synthase (Q99VR1; physiological direction left-to-right; by sequence model)
- Staphylococcus aureus (strain N315): queC, 7-cyano-7-deazaguanine synthase (Q7A6U7; physiological direction left-to-right; by sequence model)
- Staphylococcus aureus (strain NCTC 8325 / PS 47): queC, 7-cyano-7-deazaguanine synthase (Q2G1X6; physiological direction left-to-right; by sequence model)
- Staphylococcus aureus (strain Newman): queC, 7-cyano-7-deazaguanine synthase (A6QF21; physiological direction left-to-right; by sequence model)
- Staphylococcus aureus (strain USA300 / TCH1516): queC, 7-cyano-7-deazaguanine synthase (A8YZY3; physiological direction left-to-right; by sequence model)
- Staphylococcus aureus (strain USA300): queC, 7-cyano-7-deazaguanine synthase (Q2FIS8; physiological direction left-to-right; by sequence model)
- Staphylococcus aureus (strain bovine RF122 / ET3-1): queC, 7-cyano-7-deazaguanine synthase (Q2YSL9; physiological direction left-to-right; by sequence model)
- Staphylococcus epidermidis (strain ATCC 12228 / FDA PCI 1200): queC, 7-cyano-7-deazaguanine synthase (Q8CTH8; physiological direction left-to-right; by sequence model)
- Staphylococcus epidermidis (strain ATCC 35984 / DSM 28319 / BCRC 17069 / CCUG 31568 / BM 3577 / RP62A): queC, 7-cyano-7-deazaguanine synthase (Q5HR20; physiological direction left-to-right; by sequence model)
- Staphylococcus haemolyticus (strain JCSC1435): queC, 7-cyano-7-deazaguanine synthase (Q4L4D0; physiological direction left-to-right; by sequence model)
- Staphylococcus saprophyticus subsp. saprophyticus (strain ATCC 15305 / DSM 20229 / NCIMB 8711 / NCTC 7292 / S-41): queC, 7-cyano-7-deazaguanine synthase (Q49VQ7; physiological direction left-to-right; by sequence model)
- Stenotrophomonas maltophilia (strain K279a): queC, 7-cyano-7-deazaguanine synthase (B2FRM5; physiological direction left-to-right; by sequence model)
- Stenotrophomonas maltophilia (strain R551-3): queC, 7-cyano-7-deazaguanine synthase (B4ST23; physiological direction left-to-right; by sequence model)
- Streptococcus mutans serotype c (strain ATCC 700610 / UA159): queC, 7-cyano-7-deazaguanine synthase (Q8DUK7; physiological direction left-to-right; by sequence model)
- Streptococcus thermophilus (strain ATCC BAA-250 / LMG 18311): queC, 7-cyano-7-deazaguanine synthase (Q5M4S5; physiological direction left-to-right; by sequence model)
- Streptococcus thermophilus (strain ATCC BAA-491 / LMD-9): queC, 7-cyano-7-deazaguanine synthase (Q03L16; physiological direction left-to-right; by sequence model)
- Streptococcus thermophilus (strain CNRZ 1066): queC, 7-cyano-7-deazaguanine synthase (Q5M064; physiological direction left-to-right; by sequence model)
- Stutzerimonas stutzeri (strain A1501) (Pseudomonas stutzeri): queC, 7-cyano-7-deazaguanine synthase (A4VN94; physiological direction left-to-right; by sequence model)
- Sulfolobus acidocaldarius (strain ATCC 33909 / DSM 639 / JCM 8929 / NBRC 15157 / NCIMB 11770): queC, 7-cyano-7-deazaguanine synthase (Q4JBY3; physiological direction left-to-right; by sequence model)
- Sulfurihydrogenibium sp. (strain YO3AOP1): queC, 7-cyano-7-deazaguanine synthase (B2V5L9; physiological direction left-to-right; by sequence model)
- Sulfurimonas denitrificans (strain ATCC 33889 / DSM 1251) (Thiomicrospira denitrificans (strain ATCC 33889 / DSM 1251)): queC, 7-cyano-7-deazaguanine synthase (Q30RN3; physiological direction left-to-right; by sequence model)
- Sulfurisphaera tokodaii (strain DSM 16993 / JCM 10545 / NBRC 100140 / 7) (Sulfolobus tokodaii): queC2, 7-cyano-7-deazaguanine synthase 2 (Q96Y49; physiological direction left-to-right; by sequence model); queC1, 7-cyano-7-deazaguanine synthase 1 (Q96ZD9; physiological direction left-to-right; by similarity)
- Sulfurovum sp. (strain NBC37-1): queC, 7-cyano-7-deazaguanine synthase (A6Q9Q9; physiological direction left-to-right; by sequence model)
- Synechococcus elongatus (strain ATCC 33912 / PCC 7942 / FACHB-805) (Anacystis nidulans R2): queC, 7-cyano-7-deazaguanine synthase (Q31NK6; physiological direction left-to-right; by sequence model)
- Synechococcus sp. (strain ATCC 27144 / PCC 6301 / SAUG 1402/1) (Anacystis nidulans): queC, 7-cyano-7-deazaguanine synthase (Q5N5K7; physiological direction left-to-right; by sequence model)
- Synechococcus sp. (strain CC9311): queC, 7-cyano-7-deazaguanine synthase (Q0I671; physiological direction left-to-right; by sequence model)
- Synechococcus sp. (strain CC9605): queC, 7-cyano-7-deazaguanine synthase (Q3AGF3; physiological direction left-to-right; by sequence model)
- Synechococcus sp. (strain CC9902): queC, 7-cyano-7-deazaguanine synthase (Q3AUG1; physiological direction left-to-right; by sequence model)
- Synechococcus sp. (strain RCC307): queC, 7-cyano-7-deazaguanine synthase (A5GWT8; physiological direction left-to-right; by sequence model)
- Synechococcus sp. (strain WH7803): queC, 7-cyano-7-deazaguanine synthase (A5GPN0; physiological direction left-to-right; by sequence model)
- Synechocystis sp. (strain ATCC 27184 / PCC 6803 / Kazusa): queC, 7-cyano-7-deazaguanine synthase (Q55468; physiological direction left-to-right; by sequence model)
- Syntrophobacter fumaroxidans (strain DSM 10017 / MPOB): queC, 7-cyano-7-deazaguanine synthase (A0LJR5; physiological direction left-to-right; by sequence model)
- Syntrophotalea carbinolica (strain DSM 2380 / NBRC 103641 / GraBd1) (Pelobacter carbinolicus): queC, 7-cyano-7-deazaguanine synthase (Q3A090; physiological direction left-to-right; by sequence model)
- Syntrophus aciditrophicus (strain SB): queC, 7-cyano-7-deazaguanine synthase (Q2LVL3; physiological direction left-to-right; by sequence model)
- Thermococcus kodakarensis (strain ATCC BAA-918 / JCM 12380 / KOD1) (Pyrococcus kodakaraensis (strain KOD1)): queC, 7-cyano-7-deazaguanine synthase (Q5JHU5; physiological direction left-to-right; by sequence model)
- Thermoplasma acidophilum (strain ATCC 25905 / DSM 1728 / JCM 9062 / NBRC 15155 / AMRC-C165): queC, 7-cyano-7-deazaguanine synthase (Q9HJL6; physiological direction left-to-right; by sequence model)
- Thermoplasma volcanium (strain ATCC 51530 / DSM 4299 / JCM 9571 / NBRC 15438 / GSS1): queC, 7-cyano-7-deazaguanine synthase (Q979P0; physiological direction left-to-right; by sequence model)
- Thermosynechococcus vestitus (strain NIES-2133 / IAM M-273 / BP-1): queC, 7-cyano-7-deazaguanine synthase (Q8DI59; physiological direction left-to-right; by sequence model)
- Thiobacillus denitrificans (strain ATCC 25259 / T1): queC, 7-cyano-7-deazaguanine synthase (Q3SGT8; physiological direction left-to-right; by sequence model)
- Trichodesmium erythraeum (strain IMS101): queC, 7-cyano-7-deazaguanine synthase (Q114E1; physiological direction left-to-right; by sequence model)
- Trichormus variabilis (strain ATCC 29413 / PCC 7937) (Anabaena variabilis): queC, 7-cyano-7-deazaguanine synthase (Q3MAK6; physiological direction left-to-right; by sequence model)
- Verminephrobacter eiseniae (strain EF01-2): queC, 7-cyano-7-deazaguanine synthase (A1WSR5; physiological direction left-to-right; by sequence model)
- Vesicomyosocius okutanii subsp. Calyptogena okutanii (strain HA): queC, 7-cyano-7-deazaguanine synthase (A5CWP9; physiological direction left-to-right; by sequence model)
- Vibrio campbellii (strain ATCC BAA-1116): queC, 7-cyano-7-deazaguanine synthase (A7MW43; physiological direction left-to-right; by sequence model)
- Vibrio cholerae serotype O1 (strain ATCC 39315 / El Tor Inaba N16961): queC, 7-cyano-7-deazaguanine synthase (Q9KS93; physiological direction left-to-right; by sequence model)
- Vibrio cholerae serotype O1 (strain ATCC 39541 / Classical Ogawa 395 / O395): queC, 7-cyano-7-deazaguanine synthase (A5F8G4; physiological direction left-to-right; by sequence model)
- Vibrio cholerae serotype O1 (strain M66-2): queC, 7-cyano-7-deazaguanine synthase (C3LM61; physiological direction left-to-right; by sequence model)
- Vibrio parahaemolyticus serotype O3:K6 (strain RIMD 2210633): queC, 7-cyano-7-deazaguanine synthase (Q87P80; physiological direction left-to-right; by sequence model)
- Vibrio vulnificus (strain CMCP6): queC, 7-cyano-7-deazaguanine synthase (Q8D985; physiological direction left-to-right; by sequence model)
- Vibrio vulnificus (strain YJ016): queC, 7-cyano-7-deazaguanine synthase (Q7ML86; physiological direction left-to-right; by sequence model)
- Wolinella succinogenes (strain ATCC 29543 / DSM 1740 / CCUG 13145 / JCM 31913 / LMG 7466 / NCTC 11488 / FDC 602W) (Vibrio succinogenes): queC, 7-cyano-7-deazaguanine synthase (Q7M8H4; physiological direction left-to-right; by sequence model)
- Xanthomonas campestris pv. campestris (strain 8004): queC, 7-cyano-7-deazaguanine synthase (Q4UXK8; physiological direction left-to-right; by sequence model)
- Xanthomonas campestris pv. campestris (strain ATCC 33913 / DSM 3586 / NCPPB 528 / LMG 568 / P 25): queC, 7-cyano-7-deazaguanine synthase (Q8P6F6; physiological direction left-to-right; by sequence model)
- Xanthomonas campestris pv. campestris (strain B100): queC, 7-cyano-7-deazaguanine synthase (B0RPZ6; physiological direction left-to-right; by sequence model)
- Xanthomonas citri pv. citri (strain 306): queC, 7-cyano-7-deazaguanine synthase (Q8PHW1; physiological direction left-to-right; by sequence model)
- Xanthomonas euvesicatoria pv. vesicatoria (strain 85-10) (Xanthomonas campestris pv. vesicatoria): queC, 7-cyano-7-deazaguanine synthase (Q3BQG4; physiological direction left-to-right; by sequence model)
- Xanthomonas oryzae pv. oryzae (strain KACC10331 / KXO85): queC, 7-cyano-7-deazaguanine synthase (Q5H288; physiological direction left-to-right; by sequence model)
- Xanthomonas oryzae pv. oryzae (strain MAFF 311018): queC, 7-cyano-7-deazaguanine synthase (Q2P553; physiological direction left-to-right; by sequence model)
- Xanthomonas oryzae pv. oryzae (strain PXO99A): queC, 7-cyano-7-deazaguanine synthase (B2STI7; physiological direction left-to-right; by sequence model)
- Xylella fastidiosa (strain 9a5c): queC, 7-cyano-7-deazaguanine synthase (Q9PCC3; physiological direction left-to-right; by sequence model)
- Xylella fastidiosa (strain M12): queC, 7-cyano-7-deazaguanine synthase (B0U2I4; physiological direction left-to-right; by sequence model)
- Xylella fastidiosa (strain M23): queC, 7-cyano-7-deazaguanine synthase (B2I4Y4; physiological direction left-to-right; by sequence model)
- Xylella fastidiosa (strain Temecula1 / ATCC 700964): queC, 7-cyano-7-deazaguanine synthase (Q87CW1; physiological direction left-to-right; by sequence model)
- Yersinia enterocolitica serotype O:8 / biotype 1B (strain NCTC 13174 / 8081): queC, 7-cyano-7-deazaguanine synthase (A1JNM3; physiological direction left-to-right; by sequence model)
- Yersinia pestis: queC, 7-cyano-7-deazaguanine synthase (Q8ZC72; physiological direction left-to-right; by sequence model)
- Yersinia pestis (strain Pestoides F): queC, 7-cyano-7-deazaguanine synthase (A4TPD5; physiological direction left-to-right; by sequence model)
- Yersinia pestis bv. Antiqua (strain Angola): queC, 7-cyano-7-deazaguanine synthase (A9QZP5; physiological direction left-to-right; by sequence model)
- Yersinia pestis bv. Antiqua (strain Antiqua): queC, 7-cyano-7-deazaguanine synthase (Q1C4L5; physiological direction left-to-right; by sequence model)
- Yersinia pestis bv. Antiqua (strain Nepal516): queC, 7-cyano-7-deazaguanine synthase (Q1CL58; physiological direction left-to-right; by sequence model)
- Yersinia pseudotuberculosis serotype I (strain IP32953): queC, 7-cyano-7-deazaguanine synthase (Q66DS7; physiological direction left-to-right; by sequence model)
- Yersinia pseudotuberculosis serotype IB (strain PB1/+): queC, 7-cyano-7-deazaguanine synthase (B2K6W4; physiological direction left-to-right; by sequence model)
- Yersinia pseudotuberculosis serotype O:1b (strain IP 31758): queC, 7-cyano-7-deazaguanine synthase (A7FLB7; physiological direction left-to-right; by sequence model)
- Yersinia pseudotuberculosis serotype O:3 (strain YPIII): queC, 7-cyano-7-deazaguanine synthase (B1JHR4; physiological direction left-to-right; by sequence model)
- Zymomonas mobilis subsp. mobilis (strain ATCC 31821 / ZM4 / CP4): queC, 7-cyano-7-deazaguanine synthase (Q5NNR3; physiological direction left-to-right; by sequence model)

Literature: PMID:26228534, PMID:19354300

These participants make up RHEA:85175: 7-carboxy-7-carbaguanine + ATP + H(+) = 7-carboxyadenylyl-7-carbaguanine + diphosphate
Cross-references: MetaCyc RXN-25371
Comment: RHEA:85175 part of RHEA:27982 (part 3 of 3)
